Organism: Homo sapiens
Category: Metabolic

## Summary
Metabolites of Template3MB4 are predicted with biotransformer.

## Proteins
Cytochrome P450 3A4 (CYP3A4, P08684)

## Compounds and other labels in the diagram
Chlorphenesin; Liver

## References
PMID 35536252, PMID 11181494, PMID 3460094, PMID 3267210

Pathway: Chlorphenesin carbamate Predicted Metabolism Pathway (SMP0174749)